Organism: Azospirillum sp. B510
Source: RegPrecise 3
Regulator type: Transcription factor
Regulation mode: activator
Size: 28 genes in 6 operons
Method: comparative genomics reconstruction; positions are relative to the first gene's start codon

Regulated operons:
- nifH-nifD-nifK. Site: TGTCGGGACCCCGACA at -182 (score 5.5). Genes: nifH (AZL_007710): Nitrogenase (molybdenum-iron) reductase and maturation protein NifH; nifD (AZL_007700): Nitrogenase (molybdenum-iron) alpha chain (EC 1.18.6.1); nifK (AZL_007690): Nitrogenase (molybdenum-iron) beta chain (EC 1.18.6.1).
- nifB-fdxN-AZL_022490-PF01816-nifZ-nifZ-nifS2-nifT. Sites: TGTCGGCACCCCGACA at -190 (score 5.3); TGTCACAATGACGACA at -139 (score 4.4). Genes: nifB (AZL_022470): Nitrogenase FeMo-cofactor synthesis FeS core scaffold and assembly protein NifB; fdxN (AZL_022480): 4Fe-4S ferredoxin, nitrogenase-associated; AZL_022490: Hypothetical protein; PF01816 (AZL_022500): Leucine-rich FeS4 cluster domain protein; nifZ (AZL_022510): Nitrogen fixation protein NifZ; nifZ (AZL_022520): Nitrogen fixation protein NifZ; nifS2 (AZL_022530): Cysteine desulfurase (EC 2.8.1.7), NifS subfamily; nifT (AZL_022540): Nitrogen fixation protein nifT.
- fer2. Site: TGTCCTTTTCCCGACC at -214 (score 4). Genes: fer2 (AZL_a04200): Ferredoxin, 2Fe-2S (AaFd4).
- nifE-nifN-nifX-PF03270-PF05082-fdxB. Sites: TGTGCGATACCCTACA at -150 (score 4.4); TGTCGGGTATCGCACA at -123 (score 5). Genes: nifE (AZL_007660): Nitrogenase FeMo-cofactor scaffold and assembly protein NifE; nifN (AZL_007650): Nitrogenase FeMo-cofactor scaffold and assembly protein NifN; nifX (AZL_007640): Nitrogenase FeMo-cofactor carrier protein NifX; PF03270 (AZL_007630): Conserved hypothetical protein, probably related to nitrogen fixation protein; PF05082 (AZL_007620): Conserved hypothetical protein, probably related to nitrogen fixation protein; fdxB (AZL_007610): Nitrogenase specific ferredoxin III protein FdxB.
- fixB-fixA-fixC-fixX. Sites: TGTAGCGAAACCGACA at -205 (score 4.6); TGTCGCCTTTGCGACA at -177 (score 5.4). Genes: fixB (AZL_006470): Electron transfer flavoprotein, beta subunit; fixA (AZL_006480): Electron transfer flavoprotein, alpha subunit; fixC (AZL_006490): Electron-transferring-flavoprotein dehydrogenase; fixX (AZL_006500): Ferredoxin-like protein, FixX.
- iscN-nifU-nifS-nifV-nifP-nifW. Site: TGTCGCAAAAGCGACA at -188 (score 5.2). Genes: iscN (AZL_006570): Fe-S cofactor nitrogenase synthesis protein IscN; nifU (AZL_006560): Iron-sulfur cluster assembly scaffold protein NifU; nifS (AZL_006550): Cysteine desulfurase (EC 2.8.1.7), NifS subfamily; nifV (AZL_006540): Homocitrate synthase (EC 2.3.3.14); nifP (AZL_006530): Serine O-acetyltransferase (EC 2.3.1.30); nifW (AZL_006520): Nitrogenase-stabilizing/protective protein nifW.

Regulon: NifA regulon
Biological process: Nitrogen fixation
Regulator family: Fis
Regulator locus tag: AZL_022450
Regulog: NifA - Rhodospirillales
